MAPK1 (Homo sapiens): relations recorded in INOH
Pathway Commons derived these pairs by rule from the database's reactions. Any PMIDs belong to those reactions, and may not test the pair. Where INOH names a whole class, such as kinases, every member is listed, tested or not.

MAPK1 changes the state of AKT1 [PMID 13678960, 15996891, 16303314]; AKT2 [PMID 13678960, 15996891, 16303314]; AKT3 [PMID 13678960, 15996891, 16303314].
MAPK1 controls phosphorylation of AKT1 [PMID 15996891, 16303314]; AKT2 [PMID 15996891, 16303314]; AKT3 [PMID 15996891, 16303314].